Polycomb repressive complex 1, RING2-PCGF2-CBX4-PHC1 variant
Organism: Homo sapiens
Complex Portal accession: CPX-7524
Also called: Canonical PRC1 complex; cPRC1.2 complex; RING1B-PCGF2-CBX4-PHC1 complex

E3 ubiquitin-protein ligase that acts as a transcriptional repressor by mediating the monoubiquitination of Lys-119 of histone H2A, compacting chromatin, stalling RNA polymerase II and transcriptionally silencing genes critical for development. CBX4 contributes to the maintenance of epithelial identity in the developing epidermis by repressing non-epidermal gene expression programs.

Properties: The RING2 and PCGF component associate through extensive contacts between partially hydrophilic surfaces of their RING fingers, forming a heterodimeric RING ubiquitin ligase. The Ub-like motif in RING2 binds the CBX protein. Ub-like motifs of PCGF2/4 proteins bind PHC family members. PRC1 aggregates may form in a cooperativity-driven, hierarchical manner, for example through heterodimerization of RING1-RING2. MBT domain (IPR004092) proteins are often found associated with these complexes.

Gene Ontology: chromatin (GO:0000785); heterochromatin formation (GO:0031507); PRC1 complex (GO:0035102); negative regulation of DNA-templated transcription (GO:0045892); histone ubiquitin ligase activity (H2A-K119 specific) (GO:0140862)

Components:
- CBX4 (E3 SUMO-protein ligase CBX4, UniProt O00257)
- PCGF2 (Polycomb group RING finger protein 2, UniProt P35227)
- PHC1 (Polyhomeotic-like protein 1, UniProt P78364)
- RNF2 (E3 ubiquitin-protein ligase RING2, UniProt Q99496)

EC: 2.3.2.27
Evidence: biological system reconstruction evidence based on inference from background scientific knowledge used in manual assertion (ECO:0005547)
References: PMID 28087428, PMID 22325352, PMID 26711500, PMID 34680880, PMID 34009336